Automatic matches of the figure's words to Homo sapiens gene names (unchecked): RHOA, RASGRP1, CD4, CD44, RHOH, ITGA4, ITGAL, ITGB2, VASP, JAM2, ITGB1, FER, PXN, CRK, CTTN, TH

Caption: Leukocyte extravasation signaling pathway altered by a high-fat-diet, Taeumjowitang, and green tea in the epididymal white adipose tissue. This pathway were obtained from software Ingenuity Pathway Analysis. HD, mice fed a high-fat-diet; ND, mice fed normal diet; TH, mice fed a high-fat-diet supplemented with Taeumjowitang; GH, mice fed a high-fat-diet supplemented with green tea.
Paper: Differential Tissue-specific and Pathway-specific Anti-obesity Effects of Green Tea and Taeumjowitang, a Traditional Korean Medicine, in Mice. Junil Kim, et al. J Cancer Prev. 2017 Sep;22(3):147-158. PMC5624455, Figure 4
Pathway figure: Leukocyte extravasation signaling pathway altered by a high-fat-diet, Taeumjowitang, and green tea in the epididymal white adipose tissue
